3-dehydroquinate synthase (gene AROB, UniProt Q4L6G9, HMDBP12982); also called DHQS

Organism: Staphylococcus haemolyticus JCSC1435
EC: 4.2.3.4
Specific function: Catalyzes the conversion of 3-deoxy-D-arabino-heptulosonate 7-phosphate (DAHP) to dehydroquinate (DHQ).
Domains: DHQ_synthase (PF01761)

Pathways:
Biosynthesis of amino acids (map01230); Biosynthesis of secondary metabolites (map01110); chorismate biosynthesis; Phenylalanine, tyrosine and tryptophan biosynthesis (map00400)

Associated metabolites:
D-Erythrose

Gene Ontology:
Biological process: cellular amino acid biosynthetic process; aromatic amino acid family biosynthetic process; chorismate biosynthetic process
Cellular component: cytoplasm
Molecular function: nucleotide binding; metal ion binding; 3-dehydroquinate synthase activity

References:
PMID 16237012